Pathway figure: Hydrogen sulfide (H2S) regulating mesenchymal stem cell (MSC) function
Paper: Hydrogen Sulfide Regulates Homeostasis of Mesenchymal Stem Cells and Regulatory T Cells. R. Yang, et al. J Dent Res. 2016 Dec;95(13):1445-1451. PMC5119679, F1
Possible Homo sapiens genes, matched automatically to the figure's text: TRPV3, TRPV6, TRPM4, CBS, RUNX2, CTNNB1, MSC

Caption: Schematic diagram of hydrogen sulfide (H2S) regulating mesenchymal stem cell (MSC) function. H2S is physiologically generated by cystathionine beta-synthase (CBS) and cystathionine gamma-lyase (CSE) in MSCs. The levels of endogenous or exogenous H2S affect sulfhydration of calcium channels to regulate WNT/β-catenin-mediated osteogenic mast gene Runx2, controlling MSC differentiation and bone homeostasis. H2S also regulates MSC survival and proliferation via alteration of mitochondrial function and the PI3K/Akt pathway. TRP, transient receptor potential.
